L-tryptophan biosynthesis in Acinetobacter baumannii (strain SDF)

Class: Amino-acid biosynthesis

Sub-pathway: L-tryptophan from chorismate
Step 2 of 5: Anthranilate phosphoribosyltransferase, gene trpD (ABSDF1163), UniProt B0VUS1, EC 2.4.2.18
  N-(5-phospho-beta-D-ribosyl)anthranilate + diphosphate = 5-phospho-alpha-D-ribose 1-diphosphate + anthranilate [RHEA:11768]
  Cofactors: Mg(2+)
  Evidence for the pathway: by sequence model
Step 4 of 5: Indole-3-glycerol phosphate synthase, gene trpC (ABSDF1162), UniProt B0VUS0, EC 4.1.1.48
  1-(2-carboxyphenylamino)-1-deoxy-D-ribulose 5-phosphate + H(+) = (1S,2R)-1-C-(indol-3-yl)glycerol 3-phosphate + CO2 + H2O [RHEA:23476]
  Evidence for the pathway: by sequence model
Step 5 of 5: Tryptophan synthase alpha chain, gene trpA (ABSDF0573), UniProt B0VRF8, EC 4.2.1.20
  (1S,2R)-1-C-(indol-3-yl)glycerol 3-phosphate + L-serine = D-glyceraldehyde 3-phosphate + L-tryptophan + H2O [RHEA:10532]
  Evidence for the pathway: by sequence model
